Pathway figure: Overview of hedgehog signaling pathway
Paper: Recent Insights into Long Bone Development: Central Role of Hedgehog Signaling Pathway in Regulating Growth Plate. Ryuma Haraguchi, et al. Int J Mol Sci. 2019 Dec;20(23):5840. PMC6928971, F2
Possible Homo sapiens genes, matched automatically to the figure's text: SHH, DHH, IHH, SMO
Possible Mus musculus genes, matched automatically to the figure's text: Shh, Dhh, Ihh, Smo

Caption: Overview of hedgehog signaling pathway. (A) In the absence of Hh ligands, Ptc-1 blocks Hh pathway activation through the repression of Smo. (B) Once the Hh ligand binds to Ptc-1, the repressive action to Smo is released, and Gli-mediated transcription leading to the regulation of downstream target Hh is activated.
